Relations of Homo sapiens SCP2D1 in Comparative Toxicogenomics Database, through Pathway Commons

SCP2D1 is affected by benzo[a]pyrene [PMID 27901495]; cyclosporin A [PMID 27989131].